Molecular pathways linking the CD137 signaling pathway to ECs
Contributions of Costimulatory Molecule CD137 in Endothelial Cells. Wei Yuan, et al. J Am Heart Assoc. 2021 Jun 1;10(11):e020721. PMC8483511, F3

DAG indicates diacyl glycerol; ECs, endothelial cells; Nrf2, nuclear factor erythroid 2‐related factor 2; PKC, protein kinase C; ROS, reactive oxygen species; SMCs, smooth muscle cells; and TET2, ten‐eleven translocation protein methylcytosine dioxygenase 2.

Automatic matches of the figure's words to Homo sapiens gene names (unchecked): TET2, BCL2, BAX, SMAD5, SMAD1, NFATC1
Automatic matches of the figure's words to Mus musculus gene names (unchecked): Tet2, smc, Bcl2, Bax, Smad5, Smad1, Nfatc1
